Data on one enzyme class from the literature (BRENDA)

Parry, R.J.; Li, W. An NADPH:FAD oxidoreductase from the valanimycin producer, Streptomyces viridifaciens. Cloning analysis, and overexpression (1997), J. Biol. Chem., 272, 23303-23311.
Organisms: Streptomyces viridifaciens
Function: physiological function (oxidation of isobutylamine to isobutylhydroxylamine is catalyzed by a two-component enzyme system consisting of isobutylamine hydroxylase vlmH, and flavin reductase vlmR. In combination with isobutylamine hydroxylase, flavin reductase catalyzes the conversion of isobutylamine to isobutylhydroxylamine. The flavin reductase protein utilizes FAD and NADPH in preference to FMN, riboflavin, and NADH)

Parry, R.; Li, W. Purification and characterization of isobutylamine N-hydroxylase from the valanimycin producer Streptomyces viridifaciens MG456-hF10 (1997), Arch. Biochem. Biophys., 339, 47-54.
Organisms: Streptomyces viridifaciens, Streptomyces viridifaciens MG456-hF10
Natural substrates and products: 2-methylpropanamine + FADH2 + O2 -> N-hydroxy-2-methylpropan-1-amine + FAD + H2O [Streptomyces viridifaciens, Streptomyces viridifaciens MG456-hF10]; 2-methylpropanamine + FMNH2 + O2 -> N-hydroxy-2-methylpropan-1-amine + FMN + H2O [Streptomyces viridifaciens, Streptomyces viridifaciens MG456-hF10]; amine N-hydroxylase cannot carry out the reduction of the flavin cofactor. Rather, the reduced flavin is supplied by a separate flavin reductase. The mechanism for the hydroxylation is likely to proceed via the formation of a flavin 4a-hydroperoxide [Streptomyces viridifaciens, Streptomyces viridifaciens MG456-hF10]
Substrates and products: 2-butylamine + FADH2 + O2 -> N-(2-butyl)hydroxylamine + FAD + H2O (product: 39% of the activity with 2-methylpropanamine) [Streptomyces viridifaciens, Streptomyces viridifaciens MG456-hF10]; benzylamine + FADH2 + O2 -> N-(benzyl)hydroxylamine + FAD + H2O (product: 61% of the activity with 2-methylpropanamine) [Streptomyces viridifaciens, Streptomyces viridifaciens MG456-hF10]; n-butylamine + FADH2 + O2 -> N-(butyl)hydroxylamine + FAD + H2O (product: 87% of the activity with 2-methylpropanamine) [Streptomyces viridifaciens]; propan-1-amine + FADH2 + O2 -> N-(propyl)hydroxylamine + FAD + H2O (product: 125% of the activity with 2-methylpropanamine) [Streptomyces viridifaciens]
Cofactors: FADH2 [Streptomyces viridifaciens]; FMNH2 [Streptomyces viridifaciens]
Subunits: dimer (2 * 40000, SDS-PAGE, Tes buffer) [Streptomyces viridifaciens]; trimer (3 * 40000, SDS-PAGE, sodium phosphate buffer) [Streptomyces viridifaciens]
Molecular weight: 40000 Da [Streptomyces viridifaciens]; 73000 Da (gel filtration, 100 mM NarTes (pH 7.5)) [Streptomyces viridifaciens]; 112000 Da (gel filtration, 100 mM sodium phosphate buffer (pH 7.5)) [Streptomyces viridifaciens]; 126000 Da (gel filtration, 50 mM sodium phosphate buffer (pH 7.0) containing 15% (w/v) glycerol) [Streptomyces viridifaciens]
pI: 5.1 (isoelectric focusing) [Streptomyces viridifaciens]

Parry, R.J.; Li, W.; Cooper, H.N. Cloning, analysis, and overexpression of the gene encoding isobutylamine N-hydroxylase from the valanimycin producer, Streptomyces viridifaciens (1997), J. Bacteriol., 179, 409-416.
Organisms: Streptomyces viridifaciens, Streptomyces viridifaciens MG456-hF10
Substrates and products: 2-methylpropanamine + FMNH2 + O2 -> N-hydroxy-2-methylpropan-1-amine + FMN + H2O [Streptomyces viridifaciens, Streptomyces viridifaciens MG456-hF10]
Specific activity: 51.1 µmol/min/mg (pH 7.5, 30°C) [Streptomyces viridifaciens]
Localisation: soluble [Streptomyces viridifaciens]
Subunits: x * 40000, SDS-PAGE [Streptomyces viridifaciens]
Molecular weight: 40000 Da (x * 40000, SDS-PAGE) [Streptomyces viridifaciens]

Enzyme: EC 1.14.14.30: isobutylamine N-monooxygenase.
Synonyms: IBAH, isobutylamine N-hydroxylase, vlmH
Parry 1997a, Names used: vlmH
Parry 1997b, Names used: isobutylamine N-hydroxylase [Streptomyces viridifaciens]
Parry 1997c, Names used: IBAH [Streptomyces viridifaciens]; isobutylamine N-hydroxylase [Streptomyces viridifaciens]; vlmH [Streptomyces viridifaciens]